WNT9B (Homo sapiens): relations recorded in Comparative Toxicogenomics Database
This database curates links between chemicals and genes. Its gene-to-gene pairs are inferred by rule, often only because both genes are linked to the same chemical, so the cited papers may not show a direct effect.

WNT9B is affected by CGP 52608 [PMID 28238834]; Resveratrol [PMID 23557933]; aflatoxin B1 [PMID 30157460]; benzo[a]pyrene [PMID 27901495]; ethylparaben [PMID 37690743]; pesticide [PMID 28396702]; propanal [PMID 26079696].
WNT9B is in a complex with RORA.